sophorosyloxydocosanoate deacetylation

Source: MetaCyc pathway diagram

Identifier: SOPHOROSYLOXYDOCOSANOATE-DEG-PWY

Processes:
1. 13-sophorosyloxydocosanoate 6',6''-diacetate + H2O => H+ + 13-[O(2')-β-D-glucopyranosyl-β-D-glucopyranosyloxy]docosanoate O(6'')-acetate + acetate
   catalysed by: acetylesterase (inhibited by N-ethylmaleimide, p-hydroxymercuribenzoate, diisopropyl fluorophosphate)
2. 13-[O(2')-β-D-glucopyranosyl-β-D-glucopyranosyloxy]docosanoate O(6'')-acetate + H2O => sophorosyloxydocosanoate + H+ + acetate
   catalysed by: acetylesterase
